N-acetylglucosamine-1-phosphotransferase subunits alpha/beta (gene GNPTAB, UniProt Q3T906, HMDBP09389, locus 12q23.2); also called GlcNAc-1-phosphotransferase subunits alpha/beta, N-acetylglucosamine-1-phosphotransferase subunit alpha, N-acetylglucosamine-1-phosphotransferase subunit beta, Stealth protein GNPTAB, UDP-N-acetylglucosamine-1-phosphotransferase subunits alpha/beta

Organism: Homo sapiens
Type: enzyme
EC: 2.7.8.17
Location: Single-pass type II membrane protein; N-acetylglucosamine-1-phosphotransferase subunit beta:Golgi apparatus membrane
General function: Involved in transcription factor binding
Specific function: Catalyzes the formation of mannose 6-phosphate (M6P) markers on high mannose type oligosaccharides in the Golgi apparatus. M6P residues are required to bind to the M6P receptors (MPR), which mediate the vesicular transport of lysosomal enzymes to the endosomal/prelysosomal compartment.
Domains: Notch (PF00066), DMAP_binding (PF06464), DUF3184 (PF11380)

Reactions
Uridine diphosphate-N-acetylglucosamine + lysosomal-enzyme D-mannose = Uridine 5'-monophosphate + lysosomal-enzyme N-acetyl-D-glucosaminyl-phospho-D-mannose (experimental data)

Pathways
Lysosome (map04142)

Associated metabolites
Uridine 5'-monophosphate; Uridine diphosphate-N-acetylglucosamine; D-Mannose

Gene Ontology
Biological process: protein secretion; carbohydrate phosphorylation; cell differentiation
Cellular component: nucleus; integral to membrane; Golgi membrane
Component: cell part; organelle; membrane-bounded organelle; intracellular membrane-bounded organelle; nucleus; membrane
Function: binding; protein binding; transcription factor binding
Molecular function: metal ion binding; UDP-N-acetylglucosamine-lysosomal-enzyme N-acetylglucosaminephosphotransferase activity
Process: cell differentiation; cellular process; cellular developmental process

References
PMID 19159218, PMID 14702039, PMID 15489334, PMID 12168954, PMID 10574462, PMID 16200072, PMID 16120602, PMID 16299590, PMID 16094673, PMID 16465621, PMID 16835905, PMID 16630736, PMID 19634183, PMID 19197337